Regulon: PerR regulon
Organism: Desulfovibrio desulfuricans G20
Source: RegPrecise 3
Regulator type: Transcription factor
Regulation mode: repressor
Size: 4 genes in 4 operons
Method: comparative genomics reconstruction; positions are relative to the first gene's start codon
Biological process: Peroxide stress response
Regulator family: FUR
Regulator locus tag: Dde_3674
Regulog: PerR - Desulfovibrionales

Regulated operons:
- Dde_1143. Site: AATAAGAATTGTTACTATT at -135 (score 5.9). Genes: Dde_1143: conserved hypothetical protein.
- perR. Site: TTTAGGAATGGTTATTATT at -40 (score 5.5). Genes: perR (Dde_3674): Peroxide stress regulator PerR, FUR family.
- rbr. Site: ATCAGGAATAATTATTGAC at -90 (score 5.2). Genes: rbr (Dde_1222): Rubrerythrin.
- rbr2. Site: AATAGGAATCGTTACTGAT at -77 (score 6). Genes: rbr2 (Dde_1320): Rubrerythrin.
